Pathway figure: a) The graphical illustration depicting the one‐pot electrosynthesis of methylamine from inorganic wastes
Paper: Electrochemical Approach to Organonitrogen Compounds via C–N Coupling. Haifei Liu, et al. Adv Sci (Weinh). 2025 Oct;12(40). PMC12561276, F11

Caption: a) The graphical illustration depicting the one‐pot electrosynthesis of methylamine from inorganic wastes. b) Potential‐dependent product distribution (FE) and total current density. c) The proposed reaction pathway of the eight‐step cascade electrosynthesis of methylamine from CO2 and NO3 − catalyzed by CoPc‐NH2/CNT. Reproduced with permission.[ 112 ] Copyright 2021, Springer Nature. d) The graphical illustration depicting the electrochemical co‐reduction of CO2 and NO3 − to synthesize acetaldoxime and ethylamine. e) Proposed reaction pathway to form acetaldoxime and ethylamine from electrochemical co‐reduction of CO2 and NO3 −. Reproduced with permission.[ 136 ] Copyright 2022, Elsevier
